Curated chemical-gene interactions, Comparative Toxicogenomics Database
Organism: Homo sapiens

The compound results in increased expression of mRNA:
- GREB1, MYBL1 (PMID 33405908)

Interactions in context:
- ESR1 protein affects the reaction [the compound results in increased expression of GREB1 mRNA] (PMID 33405908)
- Fulvestrant inhibits the reaction [the compound results in increased expression of GREB1 mRNA] (PMID 33405908)
- Fulvestrant inhibits the reaction [the compound results in increased expression of MYBL1 mRNA] (PMID 33405908)

Compound: Lynestrenol (MeSH D008234)
